Caption: Fucoxanthin and the apoptosis signaling pathway.
Paper: Cancer Preventive Efficacy of Marine Carotenoid Fucoxanthin: Cell Cycle Arrest and Apoptosis. Thamaraiselvan Rengarajan, et al. Nutrients. 2013 Dec;5(12):4978-4989. PMC3875925, F2
Pathway figure: Fucoxanthin and the apoptosis signaling pathway
